Pathway figure: Microbiome and plasmidome shifts drive carbon, nitrogen, and greenhouse gas dynamics within transitioning permafrost
Paper: Microbiome and plasmidome shifts drive carbon, nitrogen, and greenhouse gas dynamics within transitioning permafrost. Martial Leroy, et al. Environ Microbiome. 2026;21(NA). PMC13227707, F2
Candidate Homo sapiens genes, from OCR of the figure and alias matching: GHS, ADM, NFIX

Caption: Schematic representation of the main potential organic matter degradation, nitrogen (N) cycling and carbon (C) cycling pathways, as well as their potential interactions across the emerging lake (a), the mature lake’s epilimnion (b), the mature lake’s hypolimnion (c), and the sediments (d). Some key plasmid encoded function are exemplified with the blue dashed arrows. Some of the function highlighted here (ie. Anammox) may only be active when lake stratification occurs closer to the surface (see main text details). Photographs are provided for context were taken by V. Cyriaque and M. Leroy
